RHEA:44280: octadecanoyl-CoA + 2 malonyl-CoA + 2 H(+) = 4-hydroxy-6-heptadecylpyran-2-one + 2 CO2 + 3 CoA

Left side:
- octadecanoyl-CoA [stearoyl-CoA(4−)]: CHEBI:57394; formula C39H66N7O17P3S, charge -4; SMILES CCCCCCCCCCCCCCCCCC(=O)SCCNC(=O)CCNC(=O)[C@H](O)C(C)(C)COP(=O)([O-])OP(=O)([O-])OC[C@H]1O[C@@H](n2cnc3c(N)ncnc32)[C@H](O)[C@@H]1OP(=O)([O-])[O-]
- 2 x malonyl-CoA [malonyl-CoA(5−)]: CHEBI:57384; formula C24H33N7O19P3S, charge -5; SMILES CC(C)(COP(=O)([O-])OP(=O)([O-])OC[C@H]1O[C@@H](n2cnc3c(N)ncnc32)[C@H](O)[C@@H]1OP(=O)([O-])[O-])[C@@H](O)C(=O)NCCC(=O)NCCSC(=O)CC(=O)[O-]
- 2 x H(+) [hydron]: CHEBI:15378; formula H, charge 1; SMILES [H+]
Right side:
- 4-hydroxy-6-heptadecylpyran-2-one: CHEBI:84169; formula C22H38O3, charge 0; SMILES CCCCCCCCCCCCCCCCCc1cc(O)cc(=O)o1
- 2 x CO2 [carbon dioxide]: CHEBI:16526; formula CO2, charge 0; SMILES O=C=O
- 3 x CoA [coenzyme A(4−)]: CHEBI:57287; formula C21H32N7O16P3S, charge -4; SMILES CC(C)(COP(=O)([O-])OP(=O)([O-])OC[C@H]1O[C@@H](n2cnc3c(N)ncnc32)[C@H](O)[C@@H]1OP(=O)([O-])[O-])[C@@H](O)C(=O)NCCC(=O)NCCS
Reaction SMILES (left to right): CCCCCCCCCCCCCCCCCC(=O)SCCNC(=O)CCNC(=O)[C@H](O)C(C)(C)COP(=O)([O-])OP(=O)([O-])OC[C@H]1O[C@@H](N2C=NC3=C2N=CN=C3N)[C@H](O)[C@@H]1OP(=O)([O-])[O-].CC(C)(COP(=O)([O-])OP(=O)([O-])OC[C@H]1O[C@@H](N2C=NC3=C2N=CN=C3N)[C@H](O)[C@@H]1OP(=O)([O-])[O-])[C@@H](O)C(=O)NCCC(=O)NCCSC(=O)CC(=O)[O-].CC(C)(COP(=O)([O-])OP(=O)([O-])OC[C@H]1O[C@@H](N2C=NC3=C2N=CN=C3N)[C@H](O)[C@@H]1OP(=O)([O-])[O-])[C@@H](O)C(=O)NCCC(=O)NCCSC(=O)CC(=O)[O-].[H+].[H+]>>CCCCCCCCCCCCCCCCCC1=CC(O)=CC(=O)O1.O=C=O.O=C=O.CC(C)(COP(=O)([O-])OP(=O)([O-])OC[C@H]1O[C@@H](N2C=NC3=C2N=CN=C3N)[C@H](O)[C@@H]1OP(=O)([O-])[O-])[C@@H](O)C(=O)NCCC(=O)NCCS.CC(C)(COP(=O)([O-])OP(=O)([O-])OC[C@H]1O[C@@H](N2C=NC3=C2N=CN=C3N)[C@H](O)[C@@H]1OP(=O)([O-])[O-])[C@@H](O)C(=O)NCCC(=O)NCCS.CC(C)(COP(=O)([O-])OP(=O)([O-])OC[C@H]1O[C@@H](N2C=NC3=C2N=CN=C3N)[C@H](O)[C@@H]1OP(=O)([O-])[O-])[C@@H](O)C(=O)NCCC(=O)NCCS
Status: approved, chemically balanced.

Enzymes curated in Swiss-Prot (1 proteins, 1 organisms):
- Mycobacterium tuberculosis (strain ATCC 25618 / H37Rv): pks18, Alpha-pyrone synthesis polyketide synthase-like Pks18 (P9WPF1; physiological direction left-to-right; experimental; PMID:12941968, PMID:15984864)

Literature: PMID:15984864, PMID:12941968
